COPS7B: innate immunity interactions
Curated in InnateDB. Organism: Homo sapiens.

- APP interacts with COPS7B (physical association). protein array, PMID 21832049
- COPS7B interacts with ELAVL1 (physical association; COPS7B rna). anti bait coimmunoprecipitation, epithelial cell, cervical cancer cell line, PMID 19322201
- NEDD8 interacts with COPS7B (physical association). affinity chromatography technology, PMID 21145461; anti tag coimmunoprecipitation, epithelial cell, embryonic kidney cell line, PMID 21145461